00630 - Glyoxylate and dicarboxylate metabolism in Parageobacillus thermoglucosidasius
Subsystem of Parageobacillus thermoglucosidasius NCIMB 11955 genome-scale model (BioModels BIOMD0000001084), a genome-scale metabolic model of Parageobacillus thermoglucosidasius. It holds 33 reactions and 53 genes.

reaction | equation | compartment | EC | gene rule | PMID
CAT: hydrogen-peroxide:hydrogen-peroxide oxidoreductase | 2 H2O2 -> 2 Water + Oxygen | cytosol | 1.11.1.21, 1.11.1.6 | RTMO03052 or RTMO04279 or RTMO03053 | -
ACS: Acetate:CoA ligase (AMP-forming) | CoA + ATP + Acetate -> Pyrophosphate + AMP + Acetyl-CoA | cytosol | 6.2.1.1 | RTMO00940 or RTMO01624 or RTMO02405 or RTMO02238 | -
ACACT1: Acetyl-CoA:acetyl-CoA C-acetyltransferase | 2 Acetyl-CoA + H+ <-> CoA + Acetoacetyl-CoA | cytosol | 2.3.1.9 | RTMO01628 or RTMO00176 | -
CS: acetyl-CoA:oxaloacetate C-acetyltransferase (thioester-hydrolysing) | CoA + Citrate + H+ <-> Water + Acetyl-CoA + Oxaloacetate | cytosol | 2.3.3.16, 2.3.3.1, 2.3.3.3 | RTMO02229 | -
MALS: L-Malate glyoxylate-lyase (CoA-acetylating) | Water + Acetyl-CoA + Glyoxylate -> CoA + (S)-Malate + H+ | cytosol | 2.3.3.9 | RTMO01832 | -
MDH: (S)-malate:NAD+ oxidoreductase | (S)-Malate + NAD+ <-> Oxaloacetate + NADH + H+ | cytosol | 1.1.1.37, 1.1.1.299 | RTMO02227 | -
ACACT2: butanoyl-CoA:acetyl-CoA C-butanoyltransferase | Butanoyl-CoA + Acetyl-CoA <-> CoA + 3-Oxohexanoyl-CoA | cytosol | 2.3.1.9, 2.3.1.16 | RTMO02611 or RTMO00176 or RTMO02305 or RTMO01628 or RTMO03780 | -
GLNS: L-Glutamate:ammonia ligase (ADP-forming) | Ammonium + ATP + L-Glutamate -> L-Glutamine + H+ + ADP + Orthophosphate | cytosol | 6.3.1.2 | RTMO04469 | -
ICL: isocitrate glyoxylate-lyase (succinate-forming) | Isocitrate -> Succinate + Glyoxylate | cytosol | 4.1.3.1 | RTMO04683 | -
GLYCLTDy: glycolate:NADP+ oxidoreductase | Glyoxylate + NADPH + H+ -> Glycolate + NADP+ | cytosol | 1.1.1.79 | RTMO03094 | -
GLYCTO1: glycolate:oxygen 2-oxidoreductase | Glycolate + Oxygen -> H2O2 + Glyoxylate | cytosol | 1.1.3.15 | RTMO01311 or RTMO01312 or RTMO01833 or RTMO03633 or RTMO01835 or RTMO01582 or RTMO01834 or RTMO00577 or RTMO00578 or RTMO01583 | -
GLYCLTDx: Glycolate:NAD+ oxidoreductase | NADH + Glyoxylate + H+ -> Glycolate + NAD+ | cytosol | 1.1.1.79, 1.1.1.26, 1.1.1.29 | RTMO03094 | -
GLXCBL: Glyoxalate carboligase | 2 Glyoxylate + H+ -> CO2 + 2-Hydroxy-3-oxopropanoate | cytosol | 4.1.1.47 | RTMO06066 | -
HPI: hydroxypyruvate aldose-ketose-isomerase | Hydroxypyruvate <-> 2-Hydroxy-3-oxopropanoate | cytosol | 5.3.1.22 | RTMO05994 | -
HOXPRm: (R)-Glycerate:NAD+ oxidoreductase | NADH + H+ + 2-Hydroxy-3-oxopropanoate -> D-Glycerate + NAD+ | cytosol | 1.1.1.60 | RTMO05995 | -
GLYCK: ATP:(R)-glycerate 3-phosphotransferase | ATP + D-Glycerate -> 3-Phospho-D-glycerate + ADP | cytosol | 2.7.1.31 | RTMO02852 or RTMO00257 | -
GLYCK2: ATP:(R)-glycerate 2-phosphotransferase | ATP + D-Glycerate -> 2-Phospho-D-glycerate + ADP | cytosol | 2.7.1.31, 2.7.1.165 | RTMO00724 or RTMO02852 or RTMO05107 or RTMO00257 | -
MMM2: (R)-Methylmalonyl-CoA CoA-carbonylmutase | Succinyl-CoA + 5 H+ -> L-Methylmalonyl-CoA | cytosol | 5.4.99.2 | RTMO04208 or RTMO03806 or RTMO01135 | -
MME: Methylmalonyl-CoA epimerase | (S)-2-Methyl-3-oxopropanoyl-CoA + 4 H+ <-> L-Methylmalonyl-CoA | cytosol | 5.1.99.1 | RTMO01130 | -
ACACT10m: acetyl-CoA:propanoyl-CoA 2-C-acetyltransferase | CoA + 2-Methylacetoacetyl-CoA -> Acetyl-CoA + Propanoyl-CoA | cytosol | 2.3.1.9, 2.3.1.16 | RTMO00176 or RTMO02611 or RTMO02305 or RTMO03780 or RTMO01628 | -
PPCOAC: propanoyl-CoA:carbon-dioxide ligase (ADP-forming) | ATP + HCO3- + Propanoyl-CoA -> (S)-2-Methyl-3-oxopropanoyl-CoA + H+ + ADP + Orthophosphate | cytosol | 6.4.1.3 | RTMO03335 or RTMO03340 | -
FTHFD: 10-Formyltetrahydrofolate amidohydrolase | Water + 10-Formyltetrahydrofolate -> Formate + H+ + Tetrahydrofolate | cytosol | 3.5.1.10 | RTMO02325 | -
FDH: formate:NAD+ oxidoreductase | NAD+ + Formate -> CO2 + NADH | cytosol | 1.17.1.9 | RTMO00678 | -
GHMT: 5,10-Methylenetetrahydrofolate:glycine hydroxymethyltransferase | L-Serine + Tetrahydrofolate <-> Water + 5,10-Methylenetetrahydrofolate + Glycine | cytosol | 2.1.2.1 | RTMO1234 | -
GLYCL: glycine synthase | NAD+ + Glycine + Tetrahydrofolate -> Ammonium + CO2 + 5,10-Methylenetetrahydrofolate + NADH | cytosol | 1.4.4.2, 1.8.1.4, 2.1.2.10 | RTMO00135 or RTMO01152 or RTMO00827 or RTMO00049 or RTMO00047 or RTMO00046 | -
PRPNTEAT: ATP:propanoate adenylyltransferase | Propanoate + ATP + 2 H+ -> Propionyladenylate + Pyrophosphate | cytosol | 6.2.1.1, 6.2.1.17 | RTMO00940 or RTMO01624 or RTMO02405 or RTMO02238 | -
PAMPT: Propionyladenylate:CoA propionyltransferase | Propionyladenylate + CoA -> AMP + H+ + Propanoyl-CoA | cytosol | 6.2.1.1, 6.2.1.17 | RTMO02238 or RTMO00940 or RTMO02405 or RTMO01624 | -
HPYRRx: D-Glycerate:NAD+ 2-oxidoreductase | Hydroxypyruvate + NADH + H+ -> D-Glycerate + NAD+ | cytosol | 1.1.1.29, 1.1.1.81 | RTMO03094 | -
HPYRRy: D-Glycerate:NADP+ 2-oxidoreductase | Hydroxypyruvate + NADPH + H+ -> D-Glycerate + NADP+ | cytosol | 1.1.1.81 | RTMO03094 | -
ACONTb: isocitrate hydro-lyase (cis-aconitate-forming) | Isocitrate <-> Water + cis-Aconitate | cytosol | 4.2.1.3 | RTMO03752 | -
ACONTa: citrate hydro-lyase (cis-aconitate-forming) | Water + cis-Aconitate <-> Citrate | cytosol | 4.2.1.3 | RTMO03752 | -
LALDO2x: (S)-lactaldehyde:NADP+ oxidoreductase | Methylglyoxal + NADH + H+ -> NAD+ + L-Lactaldehyde | cytosol | 1.1.1.79, 1.1.1.78 | RTMO05979 | -
GCALDD: Glycolaldehyde dehydrogenase | Water + Glycolaldehyde + NAD+ -> Glycolate + NADH + 2 H+ | cytosol | 1.2.1.21 | RTMO06065 | -